Thiamine diphosphate biosynthesis in Heliobacterium modesticaldum (strain ATCC 51547 / Ice1)

Class: Cofactor biosynthesis

Member: Thiazole synthase, gene thiG (Helmi_19630), UniProt B0TG92, EC 2.8.1.10
  [ThiS sulfur-carrier protein]-C-terminal-Gly-aminoethanethioate + 2-iminoacetate + 1-deoxy-D-xylulose 5-phosphate = [ThiS sulfur-carrier protein]-C-terminal Gly-Gly + 2-[(2R,5Z)-2-carboxy-4-methylthiazol-5(2H)-ylidene]ethyl phosphate + 2 H2O + H(+) [RHEA:26297]
  Location: Cytoplasm
  Evidence for the pathway: by sequence model
